Organism: Homo sapiens

Regulation collected from pathway and interaction resources:
- E2F1 (Transcription factor E2F1) activates [this gene product] [ACSN, SPIKE, Wang; PMID 12909625, 18319725]
- E2F4 (Transcription factor E2F4) activates [this gene product] [ACSN, SPIKE; PMID 12909625, 18319725]
- E2F6 (Transcription factor E2F6) inhibits [this gene product] [ACSN, SPIKE, Wang; PMID 12909625, 18319725]
- Signalling regulators without a cited paper, each activates [this gene product]: MAPK1 [Wang]
- Signalling regulators without a cited paper, each inhibits [this gene product]: TFDP1, TFDP2 [Wang]
- AR (Androgen receptor) regulates transcription of [this gene product] [HTRIdb; PMID 20610535]
- E2F6 (Transcription factor E2F6) represses transcription of [this gene product] [ARACNe-GTEx, DoRothEA-A, ENCODE-proximal, ExTRI, GEREDB, HTRI, HTRIdb, NTNU.Curated, TFactS, DoRothEA confidence A; PMID 12909625]
- FOXP3 (Forkhead box protein P3) regulates transcription of [this gene product] [HTRIdb; PMID 20554955]
- MYC (Myc proto-oncogene protein) induces transcription of [this gene product] [DoRothEA-A, HTRI, HTRIdb, RegNetwork, TRED, DoRothEA confidence A; PMID 12747840]
- hsa-miR-429 targets the mRNA of [this gene product] [miRTarBase; PMID 24572141]
- hsa-miR-885-5p targets the mRNA of [this gene product] [miRTarBase; PMID 33430870]
- Binding partners, no direction known: AEBP2 [HINT, HPRD; PMID 15225548, 29134516, 29348366, 29499137, 33479123, 33514705, 33961781, 37733873]; ASF1B [HINT, IntAct, SPIKE; PMID 17353931, 33961781, 17145710]; BPTF [HINT, SPIKE; PMID 14609955, 33961781, 35271311]; BRCA1 [HPRD, SPIKE; PMID 10220405, 16713569]; BRMS1L [HINT, HPRD; PMID 33961781, 35271311, 15451426]; CHAF1B [HINT, HPRD; PMID 33961781, 37616371, 9614144]; CREBBP [HPRD, Lit-BM-17, SPIKE; PMID 10866654, 16713569]; CTBP1 [HINT, Wang; PMID 31041561, 35271311]; DHX30 [HPRD, SPIKE; PMID 17255935]; EZH2 [HINT, InnateDB; PMID 21123648, 29348366, 33479123, 33961781, 35271311, 37733873, 24457600]; H4C6 [BioGRID, HINT, HPRD; PMID 8858152, 24920672, 37616371, 12628926]; HAT1 [HINT, IntAct; PMID 33961781, 25416956]; HDAC1 [HINT, HPRD, IntAct, SPIKE, Wang; PMID 10220385, 10734134, 11470869, 19703393, 21258344, 23752268, 33961781, 35271311, 9150135, 11302704, 12091390, 12943729, 15451426, 16713569]; HDAC2 [HINT, HPRD, SPIKE, Wang; PMID 21258344, 33961781, 35271311, 11302704, 12091390, 12943729, 15451426, 16713569]; HDAC3 [HPRD, SPIKE; PMID 11470869, 11777905, 16189514]; HDAC4 [HPRD, MPPI; PMID 10220385]; ING1 [HPRD, SPIKE; PMID 15451426, 16713569]; MBD2 [HINT, HPRD; PMID 25753662, 33961781, 10471499]; MBD3 [HINT, HPRD, Lit-BM-17; PMID 10444591, 25123934, 33961781, 35271311, 21670149, 27705803]; MBD3L2 [HINT, InnateDB; PMID 15701600, 33961781]; MECOM [HINT, InnateDB, IntAct; PMID 30462309, 23858473]; MTA1 [HINT, HPRD, HuRI, IntAct, Lit-BM-17, SPIKE; PMID 24920672, 27098840, 33022847, 33264408, 33961781, 35271311, 12920132, 25416956, 32296183, 18067919, 21670149, 26186194, 27705803, 16189514]; MTA2 [HINT, HPRD; PMID 19703393, 28179136, 33961781, 35271311, 14645126]; NR2E3 [HPRD, SPIKE; PMID 17255935]; PHF6 [HINT, Lit-BM-17; PMID 25601084, 22720776]; PRDM16 [HINT, IntAct; PMID 30462309]; RB1 [HINT, HPRD, SPIKE, Wang; PMID 10734134, 7503932, 8350924, 16189514]; RBBP7 [HINT, HPRD, SPIKE, Wang; PMID 17255935, 33961781, 35271311, 15451426]; RPN1 [HPRD, SPIKE; PMID 16169070, 16713569]; SAP30 [HINT, HPRD, SPIKE, Wang; PMID 33961781, 35271311, 9651585, 15451426, 16713569]
- Binding partners, no direction known: SIN3A [HINT, HPRD, Wang; PMID 21258344, 33961781, 9651585, 12943729, 15451426, 9150135]; SP1 [HPRD, SPIKE; PMID 12091390, 12943729, 16713569]; SPEN [HPRD, SPIKE; PMID 11331609, 16713569]; SUV39H1 [HPRD, SPIKE; PMID 11788710, 16189514]; XRCC6 [HPRD, SPIKE; PMID 16169070]; ZFPM1 [HINT, IntAct, Lit-BM-17; PMID 21047798, 33961781]

Intercellular roles and location: intracellular

Target: RBBP4
Identifier: Q09028
Protein name: Histone-binding protein RBBP4